Pathway figure: EGFR role in T cell regulation
Paper: EGF receptor in organ development, tissue homeostasis and regeneration. Claudia Tito, et al. J Biomed Sci. 2025;32(NA). PMC11837477, F9
Possible Homo sapiens genes, matched automatically to the figure's text: AREG, HBEGF, IL33, EGF, CD4, IFNG

Caption: The EGFR role in T cell regulation. A EGFR role in Tregs activity: AREG-EGFR binding leads to activation of MAPK signaling that enhances the suppressive activity of Treg cells. B–D EGFR role in T helper cells activity: B Following gastrointestinal helminth infection, activated EGFR in CD4+ helper T forms a complex with IL-33R, leading to IL-13 secretion and Th2 expression. C A similar pathway promotes the differentiation of Th9 cells. The binding of AREG-EGFR, boosted by IL-33 exposure, promotes the activation of EGFR signaling pathway, including the activation of HIF1α that binds IL9 promoter, resulting in IL-9 production and enhancement of Th9 cell differentiation. D The binding of HB-EGF to EGFR causes STAT5 expression, that leads to IL-2 production involved in the survival of CD4+ cells, at the expense of Th17 cells differentiation. E Engineered CD8 + lymphocytes expressed EGFR in mice bearing B16-OVA (melanoma murine cell lines) and PM299L (hepatocarcinoma cell lines) tumors. Upon EGF ligands, CD8+ T cells respond better to EGFR signaling activation, producing more IFN-γ and leading to a delay in the tumor growth
